One subsystem of iLB1027_lipid, a genome-scale metabolic model of Phaeodactylum tricornutum CCAP 1055/1: 1 reaction and 1 gene.

1. Cystathionine gamma-synthase
   O Acetyl L homoserine + L-Cysteine → Acetate + L-Cystathionine + H+  (mitochondria)
   Genes: PHATRDRAFT_49903

Subsystem: Amino acid metabolism: Homocysteine biosynthesis